Pathway: S-adenosylmethioninamine biosynthesis
Organism: Shigella boydii serotype 18 (strain CDC 3083-94 / BS512)

Class: Amine and polyamine biosynthesis

Sub-pathway: S-adenosylmethioninamine from S-adenosyl-L-methionine
Step 1 of 1: S-adenosylmethionine decarboxylase proenzyme, gene speD (SbBS512_E0113), UniProt B2U2W9, EC 4.1.1.50
  S-adenosyl-L-methionine + H(+) = S-adenosyl 3-(methylsulfanyl)propylamine + CO2 [RHEA:15981]
  Cofactors: pyruvate
  Function: Catalyzes the decarboxylation of S-adenosylmethionine to S-adenosylmethioninamine (dcAdoMet), the propylamine donor required for the synthesis of the polyamines spermine and spermidine from the diamine putrescine.
  Evidence for the pathway: by sequence model
